Reaction: UDP + Keratan sulfate I biosynthesis, precursor 6 = UDP-alpha-D-galactose + Keratan sulfate I biosynthesis, precursor 5
Not balanced or not checked.

The same reaction in each source database:
- BiGG: H+ + Keratan sulfate I biosynthesis, precursor 6 + UDP C9H11N2O12P2 = UDPgalactose + Keratan sulfate I biosynthesis, precursor 5

Names: Beta-N-acetylglucosaminylglycopeptide beta-1,4-galactosyltransferase, Golgi

Source identifiers: BiGG G14T7g
MetaNetX MNXR99819
